# TPP regulon

Organism: Erythrobacter litoralis HTCC2594
Source: RegPrecise 3
Regulator type: RNA regulatory element
Size: 2 genes in 1 operons
Method: comparative genomics reconstruction; positions are relative to the first gene's start codon

Regulated operons:
- ELI_09805-thiC. Element: CTGCCCATCCCCGGG... at -160 (score 56.9). Genes: ELI_09805: hypothetical protein; thiC (ELI_09800): Thiamin biosynthesis protein ThiC.

Biological process: Thiamine biosynthesis
Effector: Thiamine pyrophosphate
Regulator family: RF00059
Regulog: TPP - Sphingomonadales
